Reaction: UDP-alpha-D-galactose:galactogen 6-beta-D-galactosyltransferase
KEGG reaction R03679

Equation:
UDP-alpha-D-galactose + Galactogen <=> UDP + (1->6)-beta-D-Galactosylgalactogen

Compounds:
- UDP (C00015, C9H14N2O12P2)
- UDP-alpha-D-galactose (C00052, C15H24N2O17P2)
- Galactogen (C01698, C6H12O6(C12H20O10)n)
- (1->6)-beta-D-Galactosylgalactogen (C04034, C12H22O11(C12H20O10)n)

Substrate-product pairs:
- UDP / UDP-alpha-D-galactose (RC00005)
- Galactogen / (1->6)-beta-D-Galactosylgalactogen (RC00059)

Enzymes:
- galactogen 6beta-galactosyltransferase (EC 2.4.1.205)
